Equation: phytyl diphosphate + 3 NADP(+) = geranylgeranyl diphosphate + 3 NADPH + 3 H(+)
Left side:
- phytyl diphosphate [phytyl diphosphate(3−)]: CHEBI:75434; formula C20H39O7P2, charge -3; SMILES C/C(=C\COP(=O)([O-])OP(=O)([O-])[O-])CCC[C@H](C)CCC[C@H](C)CCCC(C)C
- 3 x NADP(+) [NADP(3−)]: CHEBI:58349; formula C21H25N7O17P3, charge -3; SMILES NC(=O)c1ccc[n+]([C@@H]2O[C@H](COP(=O)([O-])OP(=O)([O-])OC[C@H]3O[C@@H](n4cnc5c(N)ncnc54)[C@H](OP(=O)([O-])[O-])[C@@H]3O)[C@@H](O)[C@H]2O)c1
Right side:
- geranylgeranyl diphosphate [geranylgeranyl diphosphate(3−)]: CHEBI:57533; formula C20H33O7P2, charge -3; SMILES CC(C)=CCCC(C)=CCCC(C)=CCCC(C)=CCOP(=O)([O-])OP(=O)([O-])[O-]
- 3 x NADPH [NADPH(4−)]: CHEBI:57783; formula C21H26N7O17P3, charge -4; SMILES NC(=O)C1=CN([C@@H]2O[C@H](COP(=O)([O-])OP(=O)([O-])OC[C@H]3O[C@@H](n4cnc5c(N)ncnc54)[C@H](OP(=O)([O-])[O-])[C@@H]3O)[C@@H](O)[C@H]2O)C=CC1
- 3 x H(+) [hydron]: CHEBI:15378; formula H, charge 1; SMILES [H+]
Reaction SMILES (left to right): C/C(=C\COP(=O)([O-])OP(=O)([O-])[O-])CCC[C@H](C)CCC[C@H](C)CCCC(C)C.NC(=O)C1=CC=C[N+]([C@@H]2O[C@H](COP(=O)([O-])OP(=O)([O-])OC[C@H]3O[C@@H](N4C=NC5=C4N=CN=C5N)[C@H](OP(=O)([O-])[O-])[C@@H]3O)[C@@H](O)[C@H]2O)=C1.NC(=O)C1=CC=C[N+]([C@@H]2O[C@H](COP(=O)([O-])OP(=O)([O-])OC[C@H]3O[C@@H](N4C=NC5=C4N=CN=C5N)[C@H](OP(=O)([O-])[O-])[C@@H]3O)[C@@H](O)[C@H]2O)=C1.NC(=O)C1=CC=C[N+]([C@@H]2O[C@H](COP(=O)([O-])OP(=O)([O-])OC[C@H]3O[C@@H](N4C=NC5=C4N=CN=C5N)[C@H](OP(=O)([O-])[O-])[C@@H]3O)[C@@H](O)[C@H]2O)=C1>>CC(C)=CCCC(C)=CCCC(C)=CCCC(C)=CCOP(=O)([O-])OP(=O)([O-])[O-].NC(=O)C1=CN([C@@H]2O[C@H](COP(=O)([O-])OP(=O)([O-])OC[C@H]3O[C@@H](N4C=NC5=C4N=CN=C5N)[C@H](OP(=O)([O-])[O-])[C@@H]3O)[C@@H](O)[C@H]2O)C=CC1.NC(=O)C1=CN([C@@H]2O[C@H](COP(=O)([O-])OP(=O)([O-])OC[C@H]3O[C@@H](N4C=NC5=C4N=CN=C5N)[C@H](OP(=O)([O-])[O-])[C@@H]3O)[C@@H](O)[C@H]2O)C=CC1.NC(=O)C1=CN([C@@H]2O[C@H](COP(=O)([O-])OP(=O)([O-])OC[C@H]3O[C@@H](N4C=NC5=C4N=CN=C5N)[C@H](OP(=O)([O-])[O-])[C@@H]3O)[C@@H](O)[C@H]2O)C=CC1.[H+].[H+].[H+]
Status: approved, chemically balanced.

Enzymes curated in Swiss-Prot (4 proteins, 4 organisms):
- Arabidopsis thaliana (Mouse-ear cress): CHLP (Q9CA67)
- Nicotiana tabacum (Common tobacco): CHLP (Q9ZS34)
- Oryza sativa subsp. japonica (Rice): CHLP (Q6Z2T6)
- Synechocystis sp. (strain ATCC 27184 / PCC 6803 / Kazusa): chlP (Q55087; physiological direction right-to-left; curator inference; PMID:15694347)

Literature: PMID:10398704, PMID:16662918

Enzyme classification: EC 1.3.1.83, geranylgeranyl diphosphate reductase
Gene Ontology function: GO:0102067 geranylgeranyl diphosphate reductase activity
Cross-references: MetaCyc RXN-10625
Rhea entry RHEA:26229.
